Enzyme: STK24 (serine/threonine kinase 24)
Organism: Homo sapiens
Source: iPTMnet

Substrates (phosphorylation sites) (3):
- STK24 (serine/threonine kinase 24): T190 (neXtProt); T190 (SIGNOR); T190 (UniProt); PMID 17046825, 17657516
- STK38 (serine/threonine kinase 38): T444 (neXtProt); T444 (SIGNOR); PMID 21262772, 16314523
- STK38L (serine/threonine kinase 38 like): T442 (neXtProt); T442 (SIGNOR); PMID 16314523
